Complex: Vacuolar proton translocating ATPase complex, ATP6V0A3 variant
Organism: Homo sapiens
Complex Portal accession: CPX-6905
Also called: V-ATPase complex
Assembly: Hetero 32-mer

Translocates protons across a lipid bilayer via an ATP-driven rotary mechanism, thus acidifing the lumen of its resident organelle. Membrane-bound ion transporters/proton exchangers use the pH gradient to sequester metal ions to the vacuole and other cellular organelles. The combined action of the V-ATPase and membrane transporters plays a key role in maintaining cellular homoeostasis. The ATP6V0A3 variant localizes to endolysosomal compartments and can also be trafficked to the plasma membrane, being found at the ruffled border of osteoclasts.

Properties: The V-ATPase complex can be functionally separated into two subcomplexes: the V1 domain is a 600-650 kDa peripheral complex involved directly in ATP hydrolysis and the integral membrane V0 domain responsible for the translocation of protons across a membrane bilayer. The membrane-embedded V0 domain is assembled in the endoplasmic reticulum and is composed of components a, c, c'', d, e, f, ATP6AP1/Ac45 and ATP6AP2/PRR (ATP6V0A1/ATP6V0A2/ATP6V0A3/ATP6V0A14, ATP6V0C, ATP6V0B, ATP6V0D1/ATP6V0D2, ATP6V0E1/ATP6V0E2, RNASEK, ATP6AP, ATP6AP2). The soluble V1 domain contains subunits A-H (ATP6V1A, ATP6V1B1, ATP6V1B2, ATP6V1C1, ATP6V1C2, ATP6V1D, ATP6V1E1, ATP6V1E2, ATP6V1E3, ATP6V1F, ATP6V1G1, ATP6V1G2, ATP6V1AG3, ATP6V1H) and consists of three catalytic AB heterodimers that form a heterohexamer, three peripheral stalks each consisting of EG heterodimers, one central rotor including subunits D and F, and the regulatory subunits C and H. Sequential ATP hydrolysis by the AB subunits produces conformational changes in the A3B3 hexamer that induce rotation of the central stalk (DFd) and the c-ring. The c, and c'' subunits that form the c-ring have conserved glutamate residues on their outer alpha-helices that are required for proton translocation. For every three ATP hydrolysis events, there is one complete rotation of the central stalk and c-ring.

Gene Ontology: plasma membrane (GO:0005886); endosome membrane (GO:0010008); lysosomal membrane (GO:0005765); vacuolar acidification (GO:0007035); lysosomal lumen acidification (GO:0007042); proton-transporting V-type ATPase complex (GO:0033176); proton-transporting ATPase activity, rotational mechanism (GO:0046961); proton transmembrane transport (GO:1902600)

Components:
- ATP6AP2 (Renin receptor, UniProt O75787), 1 copy
- ATP6V0C (V-type proton ATPase 16 kDa proteolipid subunit c, UniProt P27449), 9 copies
- ATP6V1A (V-type proton ATPase catalytic subunit A, UniProt P38606), 3 copies
- TCIRG1 (V-type proton ATPase 116 kDa subunit a 3, UniProt Q13488), 1 copy
- ATP6AP1 (V-type proton ATPase subunit S1, UniProt Q15904), 1 copy
- ATP6V1F (V-type proton ATPase subunit F, UniProt Q16864), 1 copy
- RNASEK (Ribonuclease kappa, UniProt Q6P5S7), 1 copy
- ATP6V0B (V-type proton ATPase 21 kDa proteolipid subunit c'', UniProt Q99437), 1 copy
- ATP6V1H (V-type proton ATPase subunit H, UniProt Q9UI12), 1 copy
- ATP6V1D (V-type proton ATPase subunit D, UniProt Q9Y5K8), 1 copy
- one of ATP6V0E1 (V-type proton ATPase subunit e 1, UniProt O15342), ATP6V0E2 (V-type proton ATPase subunit e 2, UniProt Q8NHE4), 1 copy
- one of ATP6V1G2 (V-type proton ATPase subunit G 2, UniProt O95670), ATP6V1G3 (V-type proton ATPase subunit G 3, UniProt Q96LB4), ATP6V1G1 (V-type proton ATPase subunit G 1, UniProt O75348), 3 copies
- one of ATP6V1B1 (V-type proton ATPase subunit B, kidney isoform, UniProt P15313), ATP6V1B2 (V-type proton ATPase subunit B, brain isoform, UniProt P21281), 3 copies
- one of ATP6V1C1 (V-type proton ATPase subunit C 1, UniProt P21283), ATP6V1C2 (V-type proton ATPase subunit C 2, UniProt Q8NEY4), 1 copy
- one of ATP6V0D2 (V-type proton ATPase subunit d 2, UniProt Q8N8Y2), ATP6V0D1 (V-type proton ATPase subunit d 1, UniProt P61421), 1 copy
- one of ATP6V1E2 (V-type proton ATPase subunit E 2, UniProt Q96A05), ATP6V1E1 (V-type proton ATPase subunit E 1, UniProt P36543), 3 copies

Disease: Autosomal recessive cutis laxa, type 2 (ARCL2) [MONDO:0019573]: appears to cover a spectrum of connective tissue disorders characterized by the association of wrinkled, redundant and sagging inelastic skin with growth and developmental delay, and skeletal anomalies. The spectrum ranges from patients with classic ARCL2 (ARCL, DebrC) type) to patients with a milder form of the disease, wrinkled skin syndrome (WSS).; Early infantile epileptic encephalopathy (EIEE) (Ohtahara syndrome) [Early infantile epileptic encephalopathy]: one of the most severe forms of age-related epileptic encephalopathies, characterized by the onset of tonic spasms within the first 3 months of life that can be generalized or lateralized, independent of the sleep cycle and that can occur hundreds of times per day, leading to psychomotor impairment and death.; Immunodeficiency 47 [immunodeficiency 47]: any primary immunodeficiency disease in which the cause of the disease is a mutation in the ATP6AP1 gene.
EC: 7.1.2.2
Rhea reactions: RHEA:57720
Reactome: R-HSA-1222549
PDB structures: 6WLW
EMDB maps: EMD-21844
Evidence: biological system reconstruction evidence based on inference from background scientific knowledge used in manual assertion (ECO:0005547)
References: PMID 32001091, PMID 33065002